Organism: Acinetobacter baylyi (strain ATCC 33305 / BD413 / ADP1)

Member: O-acyltransferase WSD, gene atfA (ACIAD0832), UniProt Q8GGG1, EC 2.3.1.20, 2.3.1.75
  a long chain fatty alcohol + a fatty acyl-CoA = a long-chain alcohol wax ester + CoA [RHEA:38443] PMID:12502715, PMID:15687201
  an acyl-CoA + a 1,2-diacyl-sn-glycerol = a triacyl-sn-glycerol + CoA [RHEA:10868] PMID:12502715, PMID:15687201
  hexadecan-1-ol + hexadecanoyl-CoA = hexadecyl hexadecanoate + CoA [RHEA:38167] PMID:15687201
  decan-1-ol + hexadecanoyl-CoA = decyl hexadecanoate + CoA [RHEA:44096] PMID:15687201
  Regulation: WS activity is inhibited by free CoA.
  Location: Cell inner membrane. Lipid droplet
  Function: Bifunctional wax ester synthase/diacylglycerol acyltransferase (WS and DGAT) (PubMed:12502715, PubMed:15687201). Catalyzes the terminal and only committed step in triacylglycerol synthesis using diacylglycerol and fatty acyl CoA as substrates. Required for storage lipid synthesis. WS uses C(12)-CoA to C(18)-CoA substrates whereas DGAT prefers C(20)-CoA (PubMed:12502715). Accepts a broad range of linear alcohols (most active on C12-C18 alcohols) with a terminal alcohol group, has highest specificity for palmitoyl-CoA but accepts C14-CoA, C16:1-CoA and C18-CoA also (PubMed:15687201). DGAT activity is about 10 times lower than its WS activity (PubMed:15687201, Ref.5). Active on some cyclic and aromatic alcohols (PubMed:15687201). Upon expression in E.coli and Pseudomonas citronellolis (DSM 50332) both WS and DGAT activities increase (PubMed:12502715).

Pathway: triacylglycerol biosynthesis (glycerolipid metabolism) in Acinetobacter baylyi (strain ATCC 33305 / BD413 / ADP1).
